# (S)-4C3HPG
Type: synthetic organic

Targets:
1. mGlu1 receptor [GRM1] (antagonist; pKi 5.8-6.0; human; PMID 12695537, 11080213)
2. mGlu2 receptor [Grm2] (agonist, full agonist; pKi 4.8; rat; PMID 9504391)
3. mGlu5 receptor [Grm5] (antagonist; pIC50 5.6; rat; PMID 11080213)